Selenocysteinyl-tRNA(Sec) biosynthesis in Burkholderia mallei (strain ATCC 23344)

Class: Aminoacyl-tRNA biosynthesis

Sub-pathway: L-seryl-tRNA(Sec) from L-serine and tRNA(Sec)
Step 1 of 1: Serine--tRNA ligase, gene serS (BMA2118), UniProt Q62HY1, EC 6.1.1.11
  tRNA(Ser) + L-serine + ATP = L-seryl-tRNA(Ser) + AMP + diphosphate + H(+) [RHEA:12292]
  tRNA(Sec) + L-serine + ATP = L-seryl-tRNA(Sec) + AMP + diphosphate + H(+) [RHEA:42580]
  Location: Cytoplasm
  Evidence for the pathway: by sequence model
